Sirt1 (MGI:MGI:2135607)
Organism: Mus musculus
Type: Gene Ontology causal activity model

Annotated activities:
- Sirt1 has histone deacetylase activity, NAD-dependent [sequence orthology: PMID 16959573]
- Sirt1 acts causally upstream of or within cellular response to leukemia inhibitory factor [expression pattern: PMID 20439489]
- Sirt1 acts causally upstream of or within spermatogenesis [mutant phenotype: PMID 12482959]
- Sirt1 acts causally upstream of or within behavioral response to starvation [mutant phenotype: PMID 20668205]
- Sirt1 acts causally upstream of or within ovulation from ovarian follicle [mutant phenotype: PMID 12482959]
- Sirt1 acts causally upstream of or within heterochromatin formation (occurs in cerebral cortex) [genetic interaction: PMID 23160044]
- Sirt1 acts causally upstream of or within negative regulation of neuron apoptotic process [genetic interaction: PMID 22956852]
- Sirt1 acts causally upstream of or within negative regulation of DNA-templated transcription [direct assay: PMID 15381699]
- Sirt1 acts causally upstream of or within protein deacetylation [direct assay: PMID 22514318]
- Sirt1 has promoter-specific chromatin binding; input Agrp; occurs in transcriptional_cis_regulatory_region [direct assay: PMID 22514318]
- Sirt1 has protein binding; input Bcl6; occurs in cerebral cortex [physical interaction: PMID 23160044]
- Sirt1 has protein binding; input Foxo1 [physical interaction: PMID 22514318]
- Sirt1 has protein binding; input Ndn [physical interaction: PMID 22514318]
- Sirt1 has protein lysine deacetylase activity [sequence orthology: PMID 23056314]
Other statements:
- Sirt1 (located in mitochondrion) [direct assay: PMID 26767982]
- Sirt1 (located in nucleus (part of extraembryonic cell)) [direct assay: PMID 12482959]
- Sirt1 (located in nucleus (part of neuron of the forebrain; part of arcuate nucleus)) [direct assay: PMID 22514318]
- Sirt1 (located in nucleus) [direct assay: PMID 15381699]
- Sirt1 (part of protein-containing complex) [direct assay: PMID 22514318]